Pathway: phospholipid metabolism
Organism: Campylobacter lari (strain RM2100 / D67 / ATCC BAA-1060)

Class: Lipid metabolism

Member: Phosphate acyltransferase, gene plsX (Cla_1337), UniProt B9KDL4, EC 2.3.1.274
  a fatty acyl-[ACP] + phosphate = an acyl phosphate + holo-[ACP] [RHEA:42292]
  Location: Cytoplasm
  Function: Catalyzes the reversible formation of acyl-phosphate (acyl-PO(4)) from acyl-[acyl-carrier-protein] (acyl-ACP). This enzyme utilizes acyl-ACP as fatty acyl donor, but not acyl-CoA.
  Evidence for the pathway: by sequence model
Member: Glycerol-3-phosphate acyltransferase, gene plsY (Cla_0177), UniProt B9KEQ5, EC 2.3.1.275
  an acyl phosphate + sn-glycerol 3-phosphate = a 1-acyl-sn-glycero-3-phosphate + phosphate [RHEA:34075]
  Location: Cell inner membrane; Multi-pass membrane protein
  Function: Catalyzes the transfer of an acyl group from acyl-phosphate (acyl-PO(4)) to glycerol-3-phosphate (G3P) to form lysophosphatidic acid (LPA). This enzyme utilizes acyl-phosphate as fatty acyl donor, but not acyl-CoA or acyl-ACP.
  Evidence for the pathway: by sequence model
